Pathway: UMP biosynthesis via de novo pathway
Organism: Picosynechococcus sp. (strain ATCC 27264 / PCC 7002 / PR-6) (Agmenellum quadruplicatum)

Class: Pyrimidine metabolism

Sub-pathway: (S)-dihydroorotate from bicarbonate
Step 3 of 3: Dihydroorotase, gene pyrC (SYNPCC7002_A2097), UniProt B1XI96, EC 3.5.2.3
  (S)-dihydroorotate + H2O = N-carbamoyl-L-aspartate + H(+) [RHEA:24296]
  Cofactors: Zn(2+)
  Function: Catalyzes the reversible cyclization of carbamoyl aspartate to dihydroorotate.
  Evidence for the pathway: by sequence model
